Pathway: riboflavin biosynthesis
Organism: Protochlamydia amoebophila (strain UWE25)

Class: Cofactor biosynthesis

Sub-pathway: riboflavin from 2-hydroxy-3-oxobutyl phosphate and 5-amino-6-(D-ribitylamino)uracil
Step 1 of 2: 6,7-dimethyl-8-ribityllumazine synthase, gene ribH (pc0889), UniProt Q6MCT6, EC 2.5.1.78
  (2S)-2-hydroxy-3-oxobutyl phosphate + 5-amino-6-(D-ribitylamino)uracil = 6,7-dimethyl-8-(1-D-ribityl)lumazine + phosphate + 2 H2O + H(+) [RHEA:26152]
  Evidence for the pathway: by sequence model
